Organism: Klebsiella pneumoniae subsp. pneumoniae (strain ATCC 700721 / MGH 78578)

Member: FAD-dependent urate hydroxylase, gene hpxO (KPN78578_16330), UniProt A6T923, EC 1.14.13.113
  urate + NADH + O2 + H(+) = 5-hydroxyisourate + NAD(+) + H2O [RHEA:27329] PMID:19260710
  Cofactors: FAD
  Evidence for the pathway: experimental (PMID:19260710)

Pathway: urate degradation (purine metabolism) in Klebsiella pneumoniae subsp. pneumoniae (strain ATCC 700721 / MGH 78578).
